MNXR194428: reaction in the MetaNetX namespace

Reaction: dGMP [side 1] + NAD(+) [side 2] = dGMP [side 2] + NAD(+) [side 1]
Mass and charge balanced. Transport between compartments.
Compounds:
- dGMP (MNXM736654; chebi:57673), C10H12N5O7P, charge -2, SMILES NC1=NC2=C(N=CN2[C@H]2C[C@H](O)[C@@H](COP(=O)([O-])[O-])O2)C(=O)N1
- NAD(+) (MNXM8; chebi:57540), C21H26N7O14P2, charge -1, SMILES NC(=O)C1=CC=C[N+]([C@@H]2O[C@H](COP(=O)([O-])OP(=O)([O-])OC[C@H]3O[C@@H](N4C=NC5=C4N=CN=C5N)[C@H](O)[C@@H]3O)[C@@H](O)[C@H]2O)=C1

The same reaction in each source database:
- Rhea 65416: dGMP(in) + NAD(+)(out) = dGMP(out) + NAD(+)(in)
